Stoichiometry of the Redox Neutral Deamination and Oxidative Dehydrogenation Reactions Catalyzed by the Radical SAM Enzyme DesII
PMC2833275
